Automatic matches of the figure's words to Homo sapiens gene names (unchecked): CD163, CXCL1, CXCL2, SOCS3, ICOS, CD46, CD86, CD80, LAG3, CD4
Automatic matches of the figure's words to Mus musculus gene names (unchecked): Cd163, Cxcl1, Cxcl2, Socs3, Icosl, Icos, Cd46, Cd86, Cd80, Cd4

Caption: Treg cells suppressive mechanisms. Treg cells inhibit the proliferation and effects of NKs through membrane-bound TGF-β, mainly including inhibiting the expression of the latter’s surface protein NKG20 and the production of IFN-γ. Treg cells can inhibit the secretion of IL-5 and IL-13 by ILC2 in an ICOS/ICOSL-dependent manner, thereby inhibiting its function. Treg cells can inhibit conventional T cells (Tcons) action in many ways. 1) Treg cells can produce anti-inflammatory cytokines (IL-10, IL-35, and TGFβ) affecting Tcons; 2) they can release perforin and granzyme, which damage the target cell membrane leading to apoptosis; 3) Treg cells can also sequester, by the high expression of CD25, IL-2 from the microenvironment reducing effector Tcons proliferation; 4) Treg cells can quickly inhibit TCR-induced Ca2+, NFAT, and NF-κB signaling; 5) indirectly inhibiting Tcons by reducing the expression of CD80/CD86 on DCs through CTLA-4 (inhibit DC antigen presentation function) or disrupting the microenvironment in the immunological synapse provided by DCs (essential for T cell proliferation); 6) The expression of CD39 on Treg cells mediates the conversion of ATP to adenosine and reduces the proliferation of Tcons. Treg cells can directly affect B cells via PDL1/PD-1 interaction and DCs via CTLA-4 and LAG-3. CTLA-4 blocks co-stimulation, reducing CD80/CD86 expression, and it induces upregulation of IDO. Treg cells can inhibit B cells action and release granzyme B and perforin through the PD-1 signaling pathway to kill B cells. Treg cells can also bias monocytes to M2 macrophages, enhancing CD163 and CD206 on their surface molecules. They can similarly induce the suppressive phenotype of neutrophils and basophils and reduce the secretion of ILC2 cytokines.
Paper: The Role of Regulatory T Cells in Epicutaneous Immunotherapy for Food Allergy. Guirong Liu, et al. Front Immunol. 2021;12:660974. PMC8297384, F1
Pathway figure: Regulatory T Cells in Epicutaneous Immunotherapy for Food Allergy
